Aminoparathion (cpd04009) in ModelSEED biochemistry

formula C10H16NO3PS, charge 0, mass 261.0; SMILES CCOP(=S)(OCC)Oc1ccc(N)cc1; InChIKey XIZOTXGJXSTQDI-UHFFFAOYSA-N

Synonyms: amino-parathion

KEGG C06605; MetaCyc AMINO-PARATHION

Formed in:
- 6 H+ + DNTP + 6 e- <=> 2 H2O + Aminoparathion (rxn06902)
- DNTP + 3 AH2 <=> 2 H2O + Aminoparathion + 3 A (rxn12007)
Consumed in:
- H2O + Aminoparathion => H+ + p-Aminophenol + DETP (rxn03781)